IAPP: pathway-derived functional interactions
Reactome functional interaction network. Organism: Homo sapiens.

- IAPP is acted on by [catalysis, same complex, shared input] GNAS, GNB1, GNG2.
- IAPP is acted on by [catalysis, shared input] ADORA2B.
- IAPP is functionally linked, without direction, to [same complex, shared input] CALCR, RAMP1, RAMP2, RAMP3.